One subsystem of iAPECO1_1312, a genome-scale metabolic model of Escherichia coli APEC O1: 14 reactions and 13 genes.

1. S-adenosylhomocysteine nucleosidase, EC 3.2.2.9
   S-Adenosyl-L-homocysteine + H2O => Adenine + S-Ribosyl-L-homocysteine  (cytosol)
   Genes: APECO1_RS00855
   Rhea 17806, 17808; KEGG R00194; MetaNetX MNXR95625

2. S-ribosylhomocysteine cleavage enzyme, EC 4.4.1.21
   S-Ribosyl-L-homocysteine => 4,5-dihydroxy-2,3-pentanedione + L-Homocysteine  (cytosol)
   Genes: APECO1_RS15300
   Rhea 17754, 17753; KEGG R01291; MetaNetX MNXR104026

3. 4,5-dihydroxy-2,3-pentanedione cyclization (spontaneous)
   4,5-dihydroxy-2,3-pentanedione => (2R,4S)-2-methyl-2,4-dihydroxydihydrofuran-3-one  (cytosol)
   Genes: none (spontaneous)
   Rhea 35157, 35158; MetaNetX MNXR97442

4. (2R,4S)-2-methyl-2,3,3,4-tetrahydroxytetrahydrofuran synthesis (spontaneous)
   H2O + (2R,4S)-2-methyl-2,4-dihydroxydihydrofuran-3-one => (2R,4S)-2-methyl-2,3,3,4-tetrahydroxytetrahydrofuran  (cytosol)
   Genes: none (spontaneous)
   Rhea 35161, 35162; MetaNetX MNXR101756

5. 4,5-dihydroxy-2,3-pentanedione cyclization (spontaneous)
   4,5-dihydroxy-2,3-pentanedione => H2O + 4-hydroxy-5-methyl-3(2H)-furanone  (cytosol)
   Genes: none (spontaneous)
   MetaNetX MNXR97441

6. Methionine synthase, EC 2.1.1.13
   5-Methyltetrahydrofolate + L-Homocysteine => H+ + L-Methionine + 5,6,7,8-Tetrahydrofolate  (cytosol)
   Genes: APECO1_RS22900 or APECO1_RS21790
   Rhea 11173, 11175; KEGG R00946; MetaNetX MNXR101481

7. Methionine oxidation (spontaneous)
   Hydrogen peroxide + L-Methionine => H2O + L-Methionine Sulfoxide  (cytosol)
   Genes: none (spontaneous)
   MetaNetX MNXR101479

8. L-methionine-S-oxide reductase, EC 1.8.4.14, 1.8.4.13
   L-Methionine Sulfoxide + Reduced thioredoxin => H2O + L-Methionine + Oxidized thioredoxin  (cytosol)
   Genes: (APECO1_RS24535 and APECO1_RS14600) or (APECO1_RS24535 and trxA)
   KEGG R02025; MetaNetX MNXR101484

9. Methionine oxidation 2 (spontaneous)
   Hydrogen peroxide + L-Methionine => H2O + L-methionine-R-sulfoxide  (cytosol)
   Genes: none (spontaneous)
   MetaNetX MNXR138590

10. L-methionine-R-sulfoxide reductase, EC 1.8.4.14
   L-methionine-R-sulfoxide + Reduced thioredoxin => H2O + L-Methionine + Oxidized thioredoxin  (cytosol)
   Genes: (APECO1_RS09525 and APECO1_RS14600) or (APECO1_RS09525 and trxA)
   KEGG R07608; MetaNetX MNXR138594

11. Methionine adenosyltransferase, EC 2.5.1.6
   ATP + H2O + L-Methionine => S-Adenosyl-L-methionine + Phosphate + Diphosphate  (cytosol)
   Genes: APECO1_RS16675
   Rhea 21082, 21081; KEGG R00177; MetaNetX MNXR101407

12. Homoserine O-succinyltransferase, EC 2.3.1.46
   L-Homoserine + Succinyl-CoA => CoA + O-Succinyl-L-homoserine  (cytosol)
   Genes: APECO1_RS22875
   Rhea 22010, 22011; KEGG R01777; MetaNetX MNXR100741

13. O-succinylhomoserine lyase (L-cysteine), EC 2.5.1.48
   L-Cysteine + O-Succinyl-L-homoserine => L-Cystathionine + H+ + Succinate  (cytosol)
   Genes: APECO1_RS22460
   Rhea 20398, 20399; KEGG R03260; MetaNetX MNXR104380

14. Cystathionine b-lyase, EC 4.4.1.8
   L-Cystathionine + H2O => L-Homocysteine + Ammonium + Pyruvate  (cytosol)
   Genes: APECO1_RS08705 or APECO1_RS17465
   Rhea 13967, 13965; KEGG R01286; MetaNetX MNXR96469

Genes: APECO1_RS00855, APECO1_RS08705, APECO1_RS17465, APECO1_RS22875, APECO1_RS16675, APECO1_RS22900, APECO1_RS21790, APECO1_RS24535, APECO1_RS14600, trxA, APECO1_RS09525, APECO1_RS15300, APECO1_RS22460

Subsystem: Methionine Metabolism